Arginine (USP/INN)
KEGG drug D02982
Also called: L-Arginine (JP19)

## Properties
* Formula: C6H14N4O2
* Exact mass: 174.1117
* Mol weight: 174.20

## Efficacy
* Antihyperammonemic, Diagnostic aid (pituitary function determination)

## Classification
* Risk category of Japanese OTC drugs > Third-class OTC drugs > Inorganic and organic chemicals > L-Arginine
* Drugs listed in the Japanese Pharmacopoeia > Chemicals

## Comment
* Same as: C00062
* Product (mixture): D08754<JP>

## Cross-references
* CAS: 74-79-3
* PubChem: 17397138
* ChEBI: 16467
* PDB-CCD: ARG[PDBj] GND[PDBj]
* LigandBox: D02982
* J-GLOBAL: J9.182K
